MNXR200801: reaction in the MetaNetX namespace

Reaction: S-adenosyl-L-homocysteine + (-)-ibogaine + H(+) = noribogaine + S-adenosyl-L-methionine
Mass and charge balanced.
Compounds:
- S-adenosyl-L-homocysteine (MNXM1102167; chebi:57856), C14H20N6O5S, charge 0, SMILES NC1=NC=NC2=C1N=CN2[C@@H]1O[C@H](CSCC[C@H]([NH3+])C(=O)[O-])[C@@H](O)[C@H]1O
- (-)-ibogaine (MNXM1105033; chebi:146259), C20H27N2O, charge 1, SMILES CC[C@H]1C[C@@H]2C[C@H]3C4=C(CC[N@@H+](C2)[C@@H]13)C1=C(C=CC(OC)=C1)N4
- H(+) (MNXM1; mnx:PROTON), H, charge 1, SMILES [H+]
- noribogaine (MNXM1112519; chebi:146258), C19H25N2O, charge 1, SMILES CC[C@H]1C[C@@H]2C[C@H]3C4=C(CC[N@@H+](C2)[C@@H]13)C1=C(C=CC(O)=C1)N4
- S-adenosyl-L-methionine (MNXM1363767; chebi:59789), C15H23N6O5S, charge 1, SMILES C[S+](CC[C@H]([NH3+])C(=O)[O-])C[C@H]1O[C@@H](N2C=NC3=C2N=CN=C3N)[C@H](O)[C@@H]1O

The same reaction in each source database:
- Rhea 63252: noribogaine + S-adenosyl-L-methionine = (-)-ibogaine + S-adenosyl-L-homocysteine + H(+)
